1,5-Anhydro-4-deoxy-D-glycero-hex-3-en-2-ulose (cpd21065) in ModelSEED biochemistry

formula C6H8O4, charge 0, mass 144.0; SMILES O=C1CO[C@H](CO)CC1=O; InChIKey GPRBTSQTOCGXTC-BYPYZUCNSA-N

Synonyms: (6S)-4-hydroxy-6-(hydroxymethyl)-2H-pyran-3(6H)-one; APM; Ascopyrone M; ascopyrone M

KEGG C19822; MetaCyc CPD-9432; ChEBI 50070

Formed in:
- 1,5-Anhydro-D-fructose => H2O + 1,5-Anhydro-4-deoxy-D-glycero-hex-3-en-2-ulose (rxn16540, EC 4.2.1.110, 4.2.1.111)
Consumed in:
- 1,5-Anhydro-4-deoxy-D-glycero-hex-3-en-2-ulose <=> 2-Hydroxy-2-(hydroxymethyl)-2H-pyran-3(6H)-one (rxn16541, EC 4.2.1.110, 4.2.1.111)
- 1,5-Anhydro-4-deoxy-D-glycero-hex-3-en-2-ulose <=> 1,5-Anhydro-4-deoxy-D-glycero-hex-1-en-3-ulose (rxn16551, EC 5.3.2.7, 5.3.3.15)